MNXR192472: menaquinone C(8)-methyltransferase

Reaction: S-adenosyl-L-homocysteine (MNXM1102167) + 5'-deoxyadenosine (MNXM1103313) + FMN (MNXM1364147) + L-methionine (MNXM738804) + Methylmenaquinone MMK-8 (MNXM818400) = FMNH2 (MNXM1107623) + 2 S-adenosyl-L-methionine (MNXM1363767) + menaquinone-8 (MNXM1370054)
Mass and charge balanced.
EC numbers: 2.1.1.350 (menaquinone C(8)-methyltransferase)

The same reaction in each source database:
- MetaCyc RXN-18517: 2 S-adenosyl-L-methionine + menaquinone-8 + a reduced flavodoxin => 8-methylmenaquinone-8 + S-adenosyl-L-homocysteine + L-methionine + 5'-deoxyadenosine + an oxidized flavodoxin + 2 H+
